Cadmium Chloride
Boleophthalmus pectinirostris, Comparative Toxicogenomics Database, MeSH D019256

Cadmium Chloride results in increased activity of protein:
- SOD1, XDH (PMID 17044513)
